N(omega)-(ADP-D-ribosyl)-L-arginine (cpd00884) in ModelSEED biochemistry

formula C21H34N9O15P2, charge -1, mass 714.0; SMILES Nc1ncnc2c1ncn2[C@@H]1O[C@H](COP(=O)([O-])OP(=O)([O-])OC[C@H]2O[C@H](NC(=[NH2+])NCCC[C@H]([NH3+])C(=O)[O-])[C@H](O)[C@@H]2O)[C@@H](O)[C@H]1O; InChIKey IWVSYNGKNZFSSA-PTDVUUCPSA-M

Synonyms: Nomega-(ADP-D-ribosyl)-L-arginine

KEGG C01201; MetaCyc CPD-10699; ChEBI 60267

Formed in:
- NAD + L-Arginine <=> H+ + Nicotinamide + N(omega)-(ADP-D-ribosyl)-L-arginine (rxn00397, EC 2.4.2.31)
Consumed in:
- H2O + N(omega)-(ADP-D-ribosyl)-L-arginine <=> L-Arginine + ADPribose (rxn01376, EC 3.2.2.19)